Relations of Homo sapiens LINC01716 in Comparative Toxicogenomics Database, through Pathway Commons

LINC01716 is affected by Aflatoxin B2 alpha [PMID 30157460]; benzo[e]pyrene [PMID 30157460]; methapyrilene [PMID 30157460].